Reaction: 5-Dehydroepisterol (MNXM1092870) + NADP(+) (MNXM5) + 2 H2O (WATER) = episterol (MNXM1370094) + O2 (MNXM735438) + NADPH (MNXM738702)
Not balanced or not checked.

The same reaction in each source database:
- BiGG: 2 H2O H2O + Nicotinamide adenine dinucleotide phosphate + 5-Dehydroepisterol = H+ + Nicotinamide adenine dinucleotide phosphate - reduced + O2 O2 + Episterol C28H46O

Names: Episterol desaturase

Source identifiers: BiGG EPISTLDS_c
MetaNetX MNXR156175
